SLC25A15: innate immunity interactions
Curated in InnateDB. Organism: Homo sapiens.

- SLC25A15 interacts with ELAVL1 (physical association; SLC25A15 rna). anti bait coimmunoprecipitation, epithelial cell, cervical cancer cell line, PMID 19322201